Regulon: MntR regulon
Species: Bacillus clausii KSM-K16
Database: RegPrecise 3
Biological process: Manganese homeostasis
Effector: Manganese ion, (Mn2+)
Regulator family: DtxR
Regulator locus tag: ABC2487
Regulog: MntR - Bacillales
Regulator type: Transcription factor
Regulation mode: repressor (activator)
Size: 4 genes in 1 operons
Method: comparative genomics reconstruction; positions are relative to the first gene's start codon

Regulated operons:
Operon mntA-mntB-mntC-mntD
  Site: AAAGTTGCATTAGAGAAACTTT at -99 (score 6)
  mntA (ABC3961): Manganase ABC transporter (binding protein)
  mntB (ABC3960): Manganese ABC transporter (ATP-binding protein)
  mntC (ABC3959): Manganese ABC transporter (permease)
  mntD (ABC3958): Manganese ABC transporter (permease)
